D-galacturonate reductase
KEGG ortholog K19642
Symbol: GALUR
EC: 1.1.1.365

[Reactions catalysed]
- L-Galactonate + NADP+ <=> D-Galacturonate + NADPH + H+ (R07676)

[Pathways]
- Ascorbate and aldarate metabolism (map00053)
- Biosynthesis of cofactors (map01240)

[Functional classification]
- Enzymes > 1. Oxidoreductases > 1.1  Acting on the CH-OH group of donors > 1.1.1  With NAD+ or NADP+ as acceptor > 1.1.1.365  D-galacturonate reductase

[References]
- Cruz-Rus E et al. Regulation of L-ascorbic acid content in strawberry fruits. J Exp Bot 62:4191-201 (2011) doi:10.1093/jxb/err122
